ZIM2: pathway-derived functional interactions
Reactome functional interaction network. Organism: Homo sapiens.

- ZIM2 is acted on by [expression control] CCNT2, CEBPB, CTCF, CTCFL, E2F6, EGR1, EP300, GABPA, GATA2, HEY1, JUND, MAX, RAD21, TAF7, TAL1, YY1.